Mac-Cer
KEGG glycan G00597
Also called: Ml2-Cer; Ceramide dihexoside; (Glc)1 (Man)1 (Cer)1

## Properties
* Mass: 324.3 (Cer)
* Composition: (Glc)1 (Man)1 (Cer)1

## Classification
* Lipids > SP  Sphingolipids > SP05 Neutral glycosphingolipids > SP0501 Simple Glc series

## Cross-references
* CCSD
* :
* 120
* 121
* 1311
* 1452
* 2300
* 6422
* 8947
* 14480
* 21415
* 24060
* 37668
* 44122
* GlyTouCan:
* G14538KZ
* LIPIDMAPS:
* LMSP0501AD00
* JCGGDB:
* JCGG-STR027560
